References for The Synthetic Surfactant Amphipol Polymers (SS-AP) Family (TC 8.D.1)

Banères, J.L., J.L. Popot, and B. Mouillac. (2011). New advances in production and functional folding of G-protein-coupled receptors. Trends Biotechnol 29: 314-322.
Barniol-Xicota, M. and S.H.L. Verhelst. (2020). Isolation of intramembrane proteases in membrane-like environments. Biochim. Biophys. Acta. Biomembr 1862: 183193.
Klöpfer, K. and F. Hagn. (2019). Beyond detergent micelles: The advantages and applications of non-micellar and lipid-based membrane mimetics for solution-state NMR. Prog Nucl Magn Reson Spectrosc 114-115: 271-283.
Popot, J.L. (2010). Amphipols, nanodiscs, and fluorinated surfactants: three nonconventional approaches to studying membrane proteins in aqueous solutions. Annu. Rev. Biochem. 79: 737-775.
Popot, J.L., E.A. Berry, D. Charvolin, C. Creuzenet, C. Ebel, D.M. Engelman, M. Flötenmeyer, F. Giusti, Y. Gohon, Q. Hong, J.H. Lakey, K. Leonard, H.A. Shuman, P. Timmins, D.E. Warschawski, F. Zito, M. Zoonens, B. Pucci, and C. Tribet. (2003). Amphipols: polymeric surfactants for membrane biology research. Cell Mol Life Sci 60: 1559-1574.
Popot, J.L., T. Althoff, D. Bagnard, J.L. Banères, P. Bazzacco, E. Billon-Denis, L.J. Catoire, P. Champeil, D. Charvolin, M.J. Cocco, G. Crémel, T. Dahmane, L.M. de la Maza, C. Ebel, F. Gabel, F. Giusti, Y. Gohon, E. Goormaghtigh, E. Guittet, J.H. Kleinschmidt, W. Kühlbrandt, C. Le Bon, K.L. Martinez, M. Picard, B. Pucci, J.N. Sachs, C. Tribet, C. van Heijenoort, F. Wien, F. Zito, and M. Zoonens. (2011). Amphipols from A to Z. Annu Rev Biophys 40: 379-408.
Rajesh, S., T. Knowles, and M. Overduin. (2011). Production of membrane proteins without cells or detergents. N Biotechnol 28: 250-254.
Tribet, C., R. Audebert, and J.L. Popot. (1996). Amphipols: polymers that keep membrane proteins soluble in aqueous solutions. Proc. Natl. Acad. Sci. USA 93: 15047-15050.